Reaction catalysed:
- valienol 1-phosphate + GTP + H(+) = GDP-valienol + diphosphate
Rhea reactions: valienol 1-phosphate + GTP + H(+) = GDP-valienol + diphosphate (RHEA:26055)
Cofactors recorded on its proteins: Mg(2+) (2)

Swiss-Prot proteins (2 in 2 organisms):
- Streptomyces hygroscopicus subsp. jinggangensis (strain 5008): valB (H2K888)
- Streptomyces hygroscopicus subsp. limoneus: vldB (Q15JG4)

This is EC 2.7.7.91, valienol-1-phosphate guanylyltransferase.
Class: Transferases (EC 2.-.-.-) > Transferring phosphorus-containing groups (EC 2.7.-.-) > Nucleotidyltransferases (EC 2.7.7.-)
Comments:
- The enzyme, characterized from the bacterium Streptomyces hygroscopicus subsp. limoneus, is involved in the biosynthesis of the antifungal agent validamycin A.
